Organism: Homo sapiens
Source: miRTarBase
Content: experimentally tested microRNA to target interactions; genes are those of the organism named

Weak evidence from HITS-CLIP, PMID 19536157 (5):
- TBL3 (transducin beta like 3)
- SDAD1 (SDA1 domain containing 1)
- RYBP (RING1 and YY1 binding protein)
- ZBTB37 (zinc finger and BTB domain containing 37)
- SETD7 (SET domain containing 7, histone lysine methyltransferase)

Weak evidence from HITS-CLIP, PMID 21572407 (3):
CRIPT PDE12 TARDBP

Weak evidence from HITS-CLIP, PMID 23313552 (7):
PCGF5, SPRING1, DNAJC3, CD300LG, EDEM3, CPS1, HERPUD2

Weak evidence from HITS-CLIP, PMID 23706177 (1):
AGO2

Weak evidence from HITS-CLIP, PMID 23824327 (8):
ASCC1, CARHSP1, CEP68, CTCFL, EMC7, LYRM2, PLEKHG7, PRKG2

Weak evidence from HITS-CLIP, PMID 24906430 (1):
- SMIM15 (small integral membrane protein 15)

Weak evidence from HITS-CLIP, PMID 27418678 (1):
- AKAP11 (A-kinase anchoring protein 11)

Weak evidence from PAR-CLIP, HITS-CLIP, PMID 21572407 (4):
- CDC5L (cell division cycle 5 like)
- CRCP (CGRP receptor component)
- MRPS30 (mitochondrial ribosomal protein S30)
- WNK3 (WNK lysine deficient protein kinase 3)

Weak evidence from PAR-CLIP, PMID 20371350 (21):
- REV3L (REV3 like, DNA directed polymerase zeta catalytic subunit)
- HSP90AA1 (heat shock protein 90 alpha family class A member 1)
- RCC2 (regulator of chromosome condensation 2)
- ZNF724 (zinc finger protein 724)
- ZNF284 (zinc finger protein 284)
- MAP2K1 (mitogen-activated protein kinase kinase 1)
- ZBTB43 (zinc finger and BTB domain containing 43)
- TNIP2 (TNFAIP3 interacting protein 2)
- BBS10 (Bardet-Biedl syndrome 10)
- HNRNPAB (heterogeneous nuclear ribonucleoprotein A/B)
- SLC67A2 (solute carrier family 67 member 2)
- BACH1 (BTB domain and CNC homolog 1)
- YWHAQ (tyrosine 3-monooxygenase/tryptophan 5-monooxygenase activation protein theta)
- KIAA1586 (KIAA1586)
- KIF3A (kinesin family member 3A)
- FLVCR1 (FLVCR choline and heme transporter 1)
- FEN1 (flap structure-specific endonuclease 1)
- LEPROT (leptin receptor overlapping transcript)
- YTHDF1 (YTH N6-methyladenosine RNA binding protein F1)
- FOXK1 (forkhead box K1)
- YAP1 (Yes1 associated transcriptional regulator)

Weak evidence from PAR-CLIP, PMID 21572407 (33):
- MED21 (mediator complex subunit 21)
- HPRT1 (hypoxanthine phosphoribosyltransferase 1)
- FOXN2 (forkhead box N2)
- PTP4A1 (protein tyrosine phosphatase 4A1)
- XKR9 (XK related 9)
- ATXN1L (ataxin 1 like)
- KATNAL1 (katanin catalytic subunit A1 like 1)
- SLC35D4 (solute carrier family 35 member D4)
- PNISR (PNN interacting serine and arginine rich protein)
- ANGPTL3 (angiopoietin like 3)
- XIAP (X-linked inhibitor of apoptosis)
- UBE2H (ubiquitin conjugating enzyme E2 H)
- ACSM2B (acyl-CoA synthetase medium chain family member 2B)
- YWHAZ (tyrosine 3-monooxygenase/tryptophan 5-monooxygenase activation protein zeta)
- LIPA (lipase A, lysosomal acid type)
- PARP15 (poly(ADP-ribose) polymerase family member 15)
- LIN7C (lin-7 cell polarity scaffold C)
- CCND1 (cyclin D1)
- LAMC1 (laminin subunit gamma 1)
- ENPP5 (ectonucleotide pyrophosphatase/phosphodiesterase family member 5)
- ATP5MC3 (ATP synthase membrane subunit c locus 3)
- HNRNPA0 (heterogeneous nuclear ribonucleoprotein A0)
- SPC25 (SPC25 component of NDC80 kinetochore complex)
- KLRC3 (killer cell lectin like receptor C3)
- MKLN1 (muskelin 1)
- CHD1 (chromodomain helicase DNA binding protein 1)
- RGPD4 (RANBP2 like and GRIP domain containing 4)
- PRELID1 (PRELI domain containing 1)
- SH3BGRL (SH3 domain binding glutamate rich protein like)
- CD164 (CD164 molecule)
- GIMAP4 (GTPase, IMAP family member 4)
- ESYT1 (extended synaptotagmin 1)
- SPCS3 (signal peptidase complex subunit 3)

Weak evidence from PAR-CLIP, PMID 22012620 (18):
ANP32E, ARL13B, CSE1L, EFNA5, ETNK1, GALNT7, GDE1, IFT54, PAFAH1B2, PYGO1, RAB32, SAR1B, SHISA9, SKIL, SLC9A4, STX7, TMEM41B, TWF1

Weak evidence from PAR-CLIP, PMID 22100165 (11):
- MRPS5 (mitochondrial ribosomal protein S5)
- ZNRF2 (zinc and ring finger 2)
- RLN2 (relaxin 2)
- VSNL1 (visinin like 1)
- ZNF562 (zinc finger protein 562)
- MARCHF4 (membrane associated ring-CH-type finger 4)
- GTF2H5 (general transcription factor IIH subunit 5)
- SEM1 (SEM1 26S proteasome subunit)
- SAMD8 (sterile alpha motif domain containing 8)
- ZDHHC21 (zDHHC palmitoyltransferase 21)
- FEM1C (fem-1 homolog C)

Weak evidence from PAR-CLIP, PMID 22291592 (1):
ZBTB20

Weak evidence from PAR-CLIP, PMID 23446348 (12):
CYP20A1, TRIM73, NUP42, YOD1, NPM3, ACTN4, TRIM74, MTHFD2, BRIX1, CAMSAP2, ZNF711, A1CF

Weak evidence from PAR-CLIP, PMID 23592263 (14):
ALG9, CDK6, CEP120, ERH, FAM3C, IL6ST, KIF2C, MDFIC, SMAD5, SNRNP27, TAF12, XRCC6, YWHAE, ZFYVE21

Weak evidence from PAR-CLIP, PMID 24398324 (3):
SPPL2A CDC50B CAPZA1

Weak evidence from PAR-CLIP, PMID 26701625 (2):
NACC2 UHMK1

Weak evidence from PAR-CLIP, PMID 27292025 (4):
CD47, CDKL2, MGAT1, TPRA1

microRNA: hsa-miR-548av-5p
